TMTC3 (Homo sapiens): relations recorded in Comparative Toxicogenomics Database
Pathway Commons computed the links between genes from records about chemicals. Many just mean that two genes share a chemical or a treatment in the cited papers.

TMTC3 has its expression controlled by INS [PMID 28628672]; NOG [PMID 27188386].
TMTC3 is affected by 3-isobutyl-1-methyl-7H-xanthine [PMID 28628672]; Aflatoxin B2 alpha [PMID 30157460]; N(alpha)-methyl-L-tryptophan [PMID 31054353]; aflatoxin M1 [PMID 30928695]; aristolochic acid A [PMID 33212167]; bisphenol A [PMID 33376534, 34186270]; bisphenol F [PMID 28628672]; cadmium atom [PMID 35301059]; carbamazepine [PMID 25979313]; copper(II) sulfate [PMID 19549813]; dexamethasone [PMID 28628672]; dicrotophos [PMID 28302478]; diethylstilbestrol [PMID 36621641]; dorsomorphin [PMID 27188386]; ethyl methanesulfonate [PMID 23649840]; formaldehyde [PMID 23649840]; geldanamycin [PMID 26705709]; indometacin [PMID 28628672]; ivermectin [PMID 32959892]; ketoconazole [PMID 36621641]; mercury dibromide [PMID 26272509, 27188386]; mercury dichloride [PMID 27188386]; methyl methanesulfonate [PMID 23649840]; methylmercury chloride [PMID 23103053, 28001369]; paracetamol [PMID 22230336].
TMTC3 is affected by perfluorooctane-1-sulfonic acid [PMID 27153767]; phenylmercury acetate [PMID 26272509, 27188386]; ribonucleotide; thimerosal [PMID 27188386]; trichostatin A [PMID 26272509]; valproic acid [PMID 19101580, 23179753, 25979313, 26272509, 27188386, 29154799]; vorinostat [PMID 27188386].